MNXR161486: Phospholipid: diacylglycerol acyltransferase (16:1(9Z)/16:0/18:2(9Z,12Z))

Reaction: 1,2-Diacyl-sn-glycerol(16:1(9Z)/16:0) + Phosphatidylcholine(16:1(9Z)/18:2(9Z,12Z)) = 1-16:1(9Z)-2-lysophosphatidylcholine + Triacylglycerol (16:1(9Z)/16:0/18:2(9Z,12Z))
Not balanced or not checked.
Compounds:
- 1,2-Diacyl-sn-glycerol(16:1(9Z)/16:0) (MNXM1091520; biggM:12dgr1619Z160)
- Phosphatidylcholine(16:1(9Z)/18:2(9Z,12Z)) (MNXM1093737; biggM:pc1619Z182n6)
- 1-16:1(9Z)-2-lysophosphatidylcholine (MNXM1091650; biggM:1agpc161)
- Triacylglycerol (16:1(9Z)/16:0/18:2(9Z,12Z)) (MNXM1094192; biggM:tag1619Z160182n6)

The same reaction in each source database:
- BiGG PLDAGAT_HDE_PALM_LNA_PC_3_c (Phospholipid: diacylglycerol acyltransferase (16:1(9Z)/16:0/18:2(9Z,12Z))): 1-16:1(9Z)-2-lysophosphatidylcholine + Triacylglycerol (16:1(9Z)/16:0/18:2(9Z,12Z)) = 1,2-Diacyl-sn-glycerol(16:1(9Z)/16:0) + Phosphatidylcholine(16:1(9Z)/18:2(9Z,12Z))
